Curated chemical-gene interactions, Comparative Toxicogenomics Database
Organism: Rattus norvegicus

The compound results in increased expression of mRNA:
- Csf2, Fos, Il13, Il3, Il4, Tnf (PMID 17950587)
- Alox5 (PMID 18083043)
- Mt1a (PMID 8128501)

The compound results in increased expression of protein:
- Alox5 (PMID 18083043)
- Casp3 (PMID 16787641)
- Fgf1 (PMID 15264218)
- Ntf3 (PMID 19854260)

The compound affects the activity of protein:
- Mpo, Naga (PMID 18475545)

The compound results in increased activity of protein:
- Nos3 (PMID 11796706)
- Pygl (PMID 6430282)

The compound results in increased secretion of protein:
- Csf2 (PMID 9685678)

Interactions in context:
- [[A 78773 co-treated with the compound] results in decreased activity of ALOX5 protein] which results in decreased abundance of Leukotriene B4 (PMID 11529688)
- the compound results in increased activity of and results in increased localization of ALOX5 protein (PMID 9445378)
- [the compound results in increased activity of and results in increased localization of ALOX5 protein] which results in increased abundance of Leukotriene B4 (PMID 9445378)
- [the compound results in increased activity of and results in increased localization of ALOX5 protein] which results in increased abundance of Leukotriene C4 (PMID 9445378)
- the compound results in increased localization of and results in increased activity of ALOX5 protein (PMID 7665580)
- CCL5 protein promotes the reaction [the compound results in increased expression of ALOX5 mRNA] (PMID 18083043)
- CCL5 protein promotes the reaction [the compound results in increased expression of ALOX5 protein] (PMID 18083043)
- [[CMI 392 co-treated with the compound] results in decreased activity of ALOX5 protein] which results in decreased abundance of Leukotriene B4 (PMID 11529688)
- Dexamethasone inhibits the reaction [[CCL5 protein co-treated with the compound] results in increased expression of ALOX5 protein] (PMID 18083043)
- Masoprocol inhibits the reaction [[CCL5 protein co-treated with the compound] results in increased expression of ALOX5 mRNA] (PMID 18083043)
- Masoprocol inhibits the reaction [[CCL5 protein co-treated with the compound] results in increased expression of ALOX5 protein] (PMID 18083043)
- [[zileuton co-treated with the compound] results in decreased activity of ALOX5 protein] which results in decreased abundance of Leukotriene B4 (PMID 11529688)
- [zileuton results in decreased activity of ALOX5 protein] inhibits the reaction [the compound results in increased abundance of Leukotriene B4] (PMID 18475545)
- BCL2L1 gene mutant form results in decreased susceptibility to the compound (PMID 10970895)
- [the compound co-treated with CCL5 protein] results in increased secretion of Leukotriene B4 (PMID 18083043)
- Dexamethasone inhibits the reaction [[the compound co-treated with CCL5 protein] results in increased secretion of Leukotriene B4] (PMID 18083043)
- Masoprocol inhibits the reaction [[the compound co-treated with CCL5 protein] results in increased secretion of Leukotriene B4] (PMID 18083043)
- Luteolin inhibits the reaction [the compound results in increased expression of CSF2 mRNA] (PMID 17950587)
- thunberginol B inhibits the reaction [the compound results in increased expression of CSF2 mRNA] (PMID 17950587)
- [EDN1 protein co-treated with the compound] results in increased abundance of Superoxides (PMID 20977430)
- NOS3 protein affects the reaction [[EDN1 protein co-treated with the compound] results in increased abundance of Superoxides] (PMID 20977430)
- Polyphenols inhibits the reaction [[EDN1 protein co-treated with the compound] results in increased abundance of Superoxides] (PMID 20977430)
- Luteolin inhibits the reaction [the compound results in increased expression of FOS mRNA] (PMID 17950587)
- thunberginol B inhibits the reaction [the compound results in increased expression of FOS mRNA] (PMID 17950587)
- [2,4-diaminohypoxanthine results in decreased activity of GCH1 protein] which affects the susceptibility to the compound (PMID 12855421)
- sepiapterin inhibits the reaction [[2,4-diaminohypoxanthine results in decreased activity of GCH1 protein] which affects the susceptibility to the compound] (PMID 12855421)
- Luteolin inhibits the reaction [the compound results in increased expression of IL13 mRNA] (PMID 17950587)
- thunberginol B inhibits the reaction [the compound results in increased expression of IL13 mRNA] (PMID 17950587)
- Luteolin inhibits the reaction [the compound results in increased expression of IL3 mRNA] (PMID 17950587)
- thunberginol B inhibits the reaction [the compound results in increased expression of IL3 mRNA] (PMID 17950587)
- Luteolin inhibits the reaction [the compound results in increased expression of IL4 mRNA] (PMID 17950587)
- thunberginol B inhibits the reaction [the compound results in increased expression of IL4 mRNA] (PMID 17950587)
- 1,2-bis(2-aminophenoxy)ethane N,N,N',N'-tetraacetic acid acetoxymethyl ester inhibits the reaction [the compound results in increased activity of and results in increased phosphorylation of MAPK1 protein] (PMID 11914123)
- 4-amino-5-(4-methylphenyl)-7-(tert-butyl)pyrazolo(3,4-d)pyrimidine inhibits the reaction [the compound results in increased activity of MAPK1 protein] (PMID 11914123)
- AG 1879 inhibits the reaction [the compound results in increased activity of MAPK1 protein] (PMID 11914123)
- the compound results in increased activity of and results in increased phosphorylation of MAPK1 protein (PMID 11914123)
- Egtazic Acid inhibits the reaction [the compound results in increased activity of and results in increased phosphorylation of MAPK1 protein] (PMID 11914123)
- Gadolinium inhibits the reaction [the compound results in increased phosphorylation of MAPK1 protein] (PMID 11914123)
- W 7 inhibits the reaction [the compound results in increased activity of and results in increased phosphorylation of MAPK1 protein] (PMID 11914123)
- 1,2-bis(2-aminophenoxy)ethane N,N,N',N'-tetraacetic acid acetoxymethyl ester inhibits the reaction [the compound results in increased activity of and results in increased phosphorylation of MAPK3 protein] (PMID 11914123)
- 4-amino-5-(4-methylphenyl)-7-(tert-butyl)pyrazolo(3,4-d)pyrimidine inhibits the reaction [the compound results in increased activity of MAPK3 protein] (PMID 11914123)
- AG 1879 inhibits the reaction [the compound results in increased activity of MAPK3 protein] (PMID 11914123)
- the compound results in increased activity of and results in increased phosphorylation of MAPK3 protein (PMID 11914123)
- Egtazic Acid inhibits the reaction [the compound results in increased activity of and results in increased phosphorylation of MAPK3 protein] (PMID 11914123)
- Gadolinium inhibits the reaction [the compound results in increased phosphorylation of MAPK3 protein] (PMID 11914123)
- W 7 inhibits the reaction [the compound results in increased activity of and results in increased phosphorylation of MAPK3 protein] (PMID 11914123)
- [the compound results in increased activity of NOS3 protein] which results in increased abundance of Superoxides (PMID 10625313)
- Nitroglycerin promotes the reaction [[the compound results in increased activity of NOS3 protein] which results in increased abundance of Superoxides] (PMID 10625313)
- [the compound co-treated with Cyclosporine] results in decreased activity of OTC protein (PMID 3097147)
- [the compound co-treated with Tetradecanoylphorbol Acetate] promotes the reaction [PRL protein results in increased activity of OTC protein] (PMID 3097147)
- the compound promotes the reaction [PRL protein results in increased activity of OTC protein] (PMID 3097147)
- the compound promotes the reaction [Tetradecanoylphorbol Acetate results in increased activity of OTC protein] (PMID 3097147)
- Cyclosporine inhibits the reaction [[the compound co-treated with Tetradecanoylphorbol Acetate] promotes the reaction [PRL protein results in increased activity of OTC protein]] (PMID 3097147)
- Cyclosporine inhibits the reaction [the compound promotes the reaction [PRL protein results in increased activity of OTC protein]] (PMID 3097147)
- Cyclosporine inhibits the reaction [the compound promotes the reaction [Tetradecanoylphorbol Acetate results in increased activity of OTC protein]] (PMID 3097147)
- didemnins inhibits the reaction [[the compound co-treated with Tetradecanoylphorbol Acetate] promotes the reaction [PRL protein results in increased activity of OTC protein]] (PMID 3097147)
- didemnins inhibits the reaction [the compound promotes the reaction [PRL protein results in increased activity of OTC protein]] (PMID 3097147)
- didemnins inhibits the reaction [the compound promotes the reaction [Tetradecanoylphorbol Acetate results in increased activity of OTC protein]] (PMID 3097147)
- Calcium deficiency inhibits the reaction [the compound results in increased activity of PYGL protein] (PMID 6430282)
- SIRT1 protein affects the susceptibility to the compound (PMID 23422569)
- the compound promotes the reaction [Dexamethasone results in increased activity of TAT protein] (PMID 9398635)
- Sphingosine inhibits the reaction [the compound promotes the reaction [Dexamethasone results in increased activity of TAT protein]] (PMID 9398635)
- Luteolin inhibits the reaction [the compound results in increased expression of TNF mRNA] (PMID 17950587)
- thunberginol B inhibits the reaction [the compound results in increased expression of TNF mRNA] (PMID 17950587)

Effects on cell and tissue processes:
- the compound results in increased apoptotic DNA fragmentation, in Thymocytes, Cells, Cultured (PMID 1649056)
- the compound results in increased apoptotic DNA fragmentation, in Thymocytes (PMID 2543382)
- Spermine inhibits the reaction [the compound results in increased apoptotic DNA fragmentation], in Thymocytes, Cells, Cultured (PMID 1649056)
- Tetrachlorodibenzodioxin inhibits the reaction [the compound results in increased apoptotic DNA fragmentation], in Thymocytes (PMID 2543382)
- alpha-Tocopherol inhibits the reaction [the compound results in increased apoptotic process], in Thymus Gland, Cells, Cultured (PMID 15909424)
- the compound results in increased apoptotic process, in Thymus Gland, Cells, Cultured (PMID 15909424)
- the compound results in increased apoptotic process, in Mesencephalon, Cell Line, Transformed (PMID 7708768)
- Ditiocarb inhibits the reaction [SOD1 protein inhibits the reaction [the compound results in increased apoptotic process]], in Mesencephalon, Cell Line, Transformed (PMID 7708768)
- SOD1 protein inhibits the reaction [the compound results in increased apoptotic process], in Mesencephalon, Cell Line, Transformed (PMID 7708768)
- the compound affects calcium ion homeostasis, in Blood, Cell Line, Tumor (PMID 27682001)
- the compound results in increased calcium-mediated signaling, in Thymocytes, Cells, Cultured (PMID 1649056)
- the compound promotes the reaction [Rotenone results in increased cell death], in PC12 Cells (PMID 16115015)
- the compound results in increased cell death, in Muscle, Skeletal, Cells, Cultured (PMID 12953835)
- the compound results in increased cell death, in Thymocytes, Cells, Cultured (PMID 1649056)
- the compound results in increased cell death, in Hippocampus, Neurons, Cells, Cultured (PMID 20561156)
- the compound results in increased cell death, in Thymus Gland, Cells, Cultured (PMID 30779908)
- Melatonin inhibits the reaction [the compound promotes the reaction [Rotenone results in increased cell death]], in PC12 Cells (PMID 16115015)
- Spermine inhibits the reaction [the compound results in increased cell death], in Thymocytes, Cells, Cultured (PMID 1649056)
- [the compound co-treated with Tetradecanoylphorbol Acetate] promotes the reaction [PRL protein results in increased cell population proliferation], in Lymph Nodes, Cell Line, Tumor (PMID 3097147)
- the compound inhibits the reaction [PRL protein results in increased cell population proliferation], in Lymph Nodes, Cell Line, Tumor (PMID 3097147)
- [Cyclosporine co-treated with the compound] inhibits the reaction [Tetradecanoylphorbol Acetate results in increased cell population proliferation], in Lymph Nodes, Cell Line, Tumor (PMID 3097147)
- [Cyclosporine co-treated with the compound] results in increased cell population proliferation, in Lymph Nodes, Cell Line, Tumor (PMID 3097147)
- Cyclosporine inhibits the reaction [[the compound co-treated with Tetradecanoylphorbol Acetate] promotes the reaction [PRL protein results in increased cell population proliferation]], in Lymph Nodes, Cell Line, Tumor (PMID 3097147)
- Cyclosporine promotes the reaction [the compound inhibits the reaction [PRL protein results in increased cell population proliferation]], in Lymph Nodes, Cell Line, Tumor (PMID 3097147)
- [didemnins co-treated with the compound] inhibits the reaction [Tetradecanoylphorbol Acetate results in increased cell population proliferation], in Lymph Nodes, Cell Line, Tumor (PMID 3097147)
- [didemnins co-treated with the compound] results in decreased cell population proliferation, in Lymph Nodes, Cell Line, Tumor (PMID 3097147)
- didemnins inhibits the reaction [[the compound co-treated with Tetradecanoylphorbol Acetate] promotes the reaction [PRL protein results in increased cell population proliferation]], in Lymph Nodes, Cell Line, Tumor (PMID 3097147)
- didemnins promotes the reaction [the compound inhibits the reaction [PRL protein results in increased cell population proliferation]], in Lymph Nodes, Cell Line, Tumor (PMID 3097147)
- the compound results in increased glucose transmembrane transport, in Thymocytes (PMID 220448)
- Quercetin inhibits the reaction [the compound results in increased glucose transmembrane transport], in Thymocytes (PMID 220448)
- 16,16-Dimethylprostaglandin E2 inhibits the reaction [the compound results in increased glycogen catabolic process], in Hepatocytes (PMID 2982682)
- the compound results in increased glycogen catabolic process, in Liver (PMID 3092832)
- the compound results in increased glycogen catabolic process, in Hepatocytes (PMID 2982682)
- Tolbutamide inhibits the reaction [the compound results in increased glycogen catabolic process], in Liver (PMID 3092832)
- the compound results in increased histamine secretion, in Basophils, Cell Line, Tumor (PMID 9685678)
- azelastine inhibits the reaction [the compound results in increased histamine secretion mediated by immunoglobulin], in Mast Cells (PMID 6202531)
- the compound results in increased histamine secretion mediated by immunoglobulin, in Basophils, Tumor Cells, Cultured (PMID 2434566)
- the compound results in increased histamine secretion mediated by immunoglobulin, in Peritoneum, Mast Cells, Cells, Cultured (PMID 6422997)
- the compound results in increased histamine secretion mediated by immunoglobulin, in Mast Cells (PMID 6170595, 6202531)
- the compound results in increased histamine secretion mediated by immunoglobulin, in Mast Cells, Cells, Cultured (PMID 6199955)
- Calcium inhibits the reaction [azelastine inhibits the reaction [the compound results in increased histamine secretion mediated by immunoglobulin]], in Mast Cells (PMID 6202531)
- Dexamethasone inhibits the reaction [the compound results in increased histamine secretion mediated by immunoglobulin], in Basophils, Tumor Cells, Cultured (PMID 2434566)
- Diethylstilbestrol inhibits the reaction [the compound results in increased histamine secretion mediated by immunoglobulin], in Peritoneum, Mast Cells, Cells, Cultured (PMID 6422997)
- Glucose inhibits the reaction [Hydrocortisone inhibits the reaction [the compound results in increased histamine secretion mediated by immunoglobulin]], in Mast Cells, Cells, Cultured (PMID 6199955)
- Hydrocortisone inhibits the reaction [the compound results in increased histamine secretion mediated by immunoglobulin], in Mast Cells, Cells, Cultured (PMID 6199955)
- Norepinephrine inhibits the reaction [the compound results in increased histamine secretion mediated by immunoglobulin], in Mast Cells (PMID 6170595)
- Prednisolone inhibits the reaction [the compound results in increased histamine secretion mediated by immunoglobulin], in Mast Cells, Cells, Cultured (PMID 6199955)
- 3-(3-tert-butylsulfanyl-1-(4-(6-ethoxypyridin-3-yl)benzyl)-5-(5-methylpyridin-2-ylmethoxy)-1H-indol-2-yl)-2,2-dimethylpropionic acid inhibits the reaction [the compound results in increased leukotriene B4 biosynthetic process], in Lung (PMID 22059882)
- the compound results in increased leukotriene B4 biosynthetic process, in Lung (PMID 22059882)
- the compound results in increased mast cell degranulation, in Blood, Cell Line (PMID 27018130)
- 3,3',4,5'-tetrahydroxystilbene inhibits the reaction [[Tetradecanoylphorbol Acetate co-treated with the compound] affects positive regulation of histamine secretion by mast cell], in Mast Cells, Cell Line (PMID 23426871)
- [Tetradecanoylphorbol Acetate co-treated with the compound] affects positive regulation of histamine secretion by mast cell, in Mast Cells, Cell Line (PMID 23426871)
- the compound results in increased positive regulation of mast cell degranulation, in Mast Cells, Cell Line, Tumor (PMID 25451590)
- shikonin inhibits the reaction [the compound results in increased positive regulation of mast cell degranulation], in Mast Cells, Cell Line, Tumor (PMID 25451590)
- [the compound co-treated with Rotenone] results in increased response to oxidative stress, in PC12 Cells (PMID 16115015)
- Melatonin inhibits the reaction [[the compound co-treated with Rotenone] results in increased response to oxidative stress], in PC12 Cells (PMID 16115015)
- 9-phenanthrol inhibits the reaction [the compound results in increased vasoconstriction], in Muscle, Skeletal, Arteries (PMID 35163382)
- the compound affects the reaction [Phenylephrine results in increased vasoconstriction], in Thoracic Arteries (PMID 30244120)
- the compound results in increased vasoconstriction, in Muscle, Skeletal, Arteries (PMID 35163382)
- the compound affects vasodilation, in Aorta (PMID 23422569)
- the compound results in increased vasodilation, in Aorta (PMID 1599087)
- the compound results in increased vasodilation, in Coronary Vessels (PMID 9024015)
- the compound results in increased vasodilation, in Blood Vessels (PMID 9024144)
- the compound results in increased vasodilation, in Pulmonary Artery (PMID 8444712)
- Enflurane inhibits the reaction [the compound results in increased vasodilation], in Aorta (PMID 1599087)
- Halothane inhibits the reaction [the compound results in increased vasodilation], in Aorta (PMID 1599087)
- Isoflurane inhibits the reaction [the compound results in increased vasodilation], in Aorta (PMID 1599087)
- Isoflurane inhibits the reaction [the compound results in increased vasodilation], in Coronary Vessels (PMID 9024015)
- Niacinamide inhibits the reaction [the compound affects vasodilation], in Aorta (PMID 23422569)
- SIRT1 protein affects the reaction [the compound affects vasodilation], in Aorta (PMID 23422569)

Compound: Calcimycin (MeSH D000001)
